Organism: Homo sapiens

Regulation collected from pathway and interaction resources:
- E2F4 (Transcription factor E2F4) regulates transcription of [this gene product] [HTRIdb; PMID 17531812]

Intercellular roles and location: intracellular

Target: FTHL17
Identifier: Q9BXU8
Protein name: Ferritin heavy polypeptide-like 17